EC 1.14.14.62: salviol synthase (BRENDA)
Reaction: ferruginol + [reduced NADPH-hemoprotein reductase] + O2 = salviol + [oxidized NADPH-hemoprotein reductase] + H2O
Class: Oxidoreductases > Acting on paired donors, with incorporation or reduction of molecular oxygen > With reduced flavin or flavoprotein as one donor, and incorporation of one atom of oxygen into the other donor
Synonyms: CYP71BE52

Protein in Salvia pomifera: CYP71BE52 (A0A0S1TQ04) [Ignea 2016]
Cofactors in Salvia pomifera: cytochrome P450 [Ignea 2016]
Localisation in Salvia pomifera: microsome [Ignea 2016]
Source tissue in Salvia pomifera: trichome (glandular trichome) [Ignea 2016]
Names used in Salvia pomifera: CYP71BE52 [Ignea 2016]

References:
[Ignea 2016] Ignea, C.; Athanasakoglou, A.; Ioannou, E.; Georgantea, P.; Trikka, F.A.; Loupassaki, S.; Roussis, V.; Makris, A.M.; Kampranis, S.C. Carnosic acid biosynthesis elucidated by a synthetic biology platform (2016), Proc. Natl. Acad. Sci. USA, 113, 3681-3686 .